Curated chemical-gene interactions, Comparative Toxicogenomics Database
Organism: Rattus norvegicus

The compound results in increased activity of protein:
- Cyp19a1, Cyp1a1, Cyp1a2, Cyp2a1, Cyp2a2, Cyp2a3, Cyp2b1, Cyp2b2, Cyp2c11, Cyp2c12, Cyp2e1, Cyp3a2, Cyp3a23-3a1, Cyp4a1, Cyp4a2, Cyp4a3, Gsr, Nqo1 (PMID 15840382)

The compound results in increased expression of protein:
- Cat, Gsr (PMID 21453689)
- Hmgcr (PMID 16332721)

The compound results in decreased activity of protein:
- Casp3 (PMID 21453689)

Interactions in context:
- the compound inhibits the reaction [Chlorpyrifos results in increased cleavage of CASP3 protein] (PMID 38849050)
- the compound inhibits the reaction [Chlorpyrifos results in increased expression of CASP3 mRNA] (PMID 38849050)
- the compound inhibits the reaction [Chlorpyrifos results in decreased activity of CAT protein] (PMID 38849050)
- the compound inhibits the reaction [Tobacco Smoke Pollution results in decreased activity of CAT protein] (PMID 18793622)
- the compound inhibits the reaction [Chlorpyrifos results in decreased activity of HMOX1 protein] (PMID 38849050)
- the compound inhibits the reaction [Chlorpyrifos results in decreased expression of HMOX1 mRNA] (PMID 38849050)
- the compound inhibits the reaction [Chlorpyrifos results in increased expression of IL1B mRNA] (PMID 38849050)
- the compound inhibits the reaction [Chlorpyrifos results in increased expression of IL1B protein] (PMID 38849050)
- the compound inhibits the reaction [Chlorpyrifos results in increased expression of KEAP1 mRNA] (PMID 38849050)
- the compound inhibits the reaction [Chlorpyrifos results in decreased expression of NFE2L2 mRNA] (PMID 38849050)
- the compound inhibits the reaction [Chlorpyrifos results in increased expression of NOS2 mRNA] (PMID 38849050)
- the compound inhibits the reaction [Chlorpyrifos results in decreased expression of NQO1 mRNA] (PMID 38849050)
- the compound inhibits the reaction [Chlorpyrifos results in decreased expression of NR1H4 mRNA] (PMID 38849050)
- the compound inhibits the reaction [Atorvastatin inhibits the reaction [TNF protein results in decreased expression of PPARGC1A protein]] (PMID 22343369)
- the compound inhibits the reaction [Chlorpyrifos results in increased expression of RELA mRNA] (PMID 38849050)
- the compound inhibits the reaction [Chlorpyrifos results in increased expression of RELA protein] (PMID 38849050)
- the compound inhibits the reaction [Lovastatin affects the localization of RHOA protein] (PMID 9398081)
- the compound inhibits the reaction [Chlorpyrifos results in increased expression of TNF mRNA] (PMID 38849050)
- the compound inhibits the reaction [Chlorpyrifos results in increased expression of TNF protein] (PMID 38849050)

Effects on cell and tissue processes:
- the compound inhibits the reaction [Lovastatin results in increased apoptotic process], in Kidney Glomerulus, Mesangial Cells, Cells, Cultured (PMID 9398081)
- the compound inhibits the reaction [Lovastatin affects cell cycle], in Thyroid Gland, Cell Line (PMID 10401660)
- the compound inhibits the reaction [Lovastatin results in decreased cell population proliferation], in Thyroid Gland, Cell Line (PMID 10401660)
- the compound affects cholesterol metabolic process, in Serum (PMID 16332721)
- [the compound affects cholesterol metabolic process] which results in decreased abundance of Cholesterol, in Serum (PMID 16332721)
- the compound inhibits the reaction [[Chlorpyrifos affects creatinine metabolic process] which results in increased abundance of Creatinine], in Serum (PMID 38849050)
- the compound inhibits the reaction [[Chlorpyrifos results in increased detection of oxidative stress] which results in decreased abundance of Glutathione], in Kidney (PMID 38849050)
- the compound inhibits the reaction [[Chlorpyrifos results in increased detection of oxidative stress] which results in increased abundance of Malondialdehyde], in Kidney (PMID 38849050)
- the compound inhibits the reaction [Chlorpyrifos results in decreased glutathione peroxidase activity], in Kidney (PMID 38849050)
- the compound inhibits the reaction [Simvastatin results in increased negative regulation of cell population proliferation], in Arteries, Muscle, Smooth, Vascular, Cells, Cultured (PMID 8216498)
- the compound inhibits the reaction [[Chlorpyrifos affects nitric oxide metabolic process] which results in increased abundance of Nitric Oxide], in Kidney (PMID 38849050)
- the compound inhibits the reaction [Chlorpyrifos results in decreased superoxide dismutase activity], in Kidney (PMID 38849050)
- the compound inhibits the reaction [[Chlorpyrifos affects urea metabolic process] which results in increased abundance of Urea], in Serum (PMID 38849050)

Compound: Farnesol (MeSH D005204)
